# PUMA:BCL-XL complex
Organism: Homo sapiens
Complex Portal accession: CPX-1987
Also called: PUMA:BCL-XL; PUMA:BCLXL; BCL-XL:PUMA; BCLXL:PUMA; BBC3:BCL-XL; BBC3:BCLXL; BCL-XL:BBC3; BCLXL:BBC3
Assembly: Heterodimer

BH3 domain-containing PUMA interacts with and inhibits anti-apoptotic BCL-XL.

Gene Ontology: positive regulation of apoptotic process (GO:0043065); PUMA-BCL-xl complex (GO:0097143)

Components:
BCL2L1 (Bcl-2-like protein 1, UniProt Q07817-1), 1 copy
BBC3 (Bcl-2-binding component 3, isoforms 1/2, UniProt Q9BXH1), 1 copy

PDB structures: 2YJ1, 2M04, 4BPK, 4hnj
Evidence: physical interaction evidence used in manual assertion (ECO:0000353); intact:EBI-1003286
References: PMID 14634621, PMID 25618543